Pathway figure: Regulation of type I interferon responses
Paper: Regulation of type I interferon responses. Lionel B. Ivashkiv, et al. Nat Rev Immunol. ;14(1):36-49. PMC4084561, F2
Text mining of the figure suggests these Homo sapiens genes: IFNAR2, IFNAR1, JAK1, TYK2, STAT1, STAT2, STAT3, SIN3A, IRF1, CXCL9, MX1
Text mining of the figure suggests these Mus musculus genes: Ifna, Ifnar2, Ifnar1, Jak1, Tyk2, Stat1, Stat2, Stat3, Irf9, Sin3a, Irf1, Cxcl9, Mx1

Caption: On engagement, the interferon-α receptor (IFNAR, which is composed of the IFNAR1 and IFNAR2 subunits) activates Janus kinase 1 (JAK1) and tyrosine kinase 2 (TYK2). Phosphorylation of the receptor by these kinases results in the recruitment of signal transducer and activator of transcription (STAT) proteins, phosphorylation, dimerization and nuclear translocation. The three predominant STAT complexes that are formed in response to type I interferon (IFN) control distinct gene-expression programmes. The interferon-stimulated gene factor 3 (ISGF3) complex (which is composed of STAT1, STAT2 and IFN-regulatory factor 9 (IRF9)) binds to IFN-stimulated response element (ISRE) sequences to activate classical antiviral genes, whereas STAT1 homodimers bind to gamma-activated sequences (GASs) to induce pro-inflammatory genes. STAT3 homodimers indirectly suppress pro-inflammatory gene expression, probably by the induction of as-yet-unknown transcriptional repressors. Type I IFN-activated STAT3 is bound by the co-repressor complex SIN3 transcription regulator homologue A (SIN3A), which suppresses induction of direct STAT3 target genes by promoting de-acetylation of STAT3 and histones. Type I IFNs also activate STAT4 and can activate STAT5 and STAT6 in a context-dependent manner (not depicted). CXCL9, CXC-chemokine ligand 9; MX1, IFN-induced GTP-binding protein Mx1; OAS, 2′-5′-oligoadenylate synthase; P, phosphate.
